L-glutamate degradation V (via hydroxyglutarate)

Source: MetaCyc pathway diagram

Identifier: P162-PWY

Processes:
1. acetyl-CoA + butanoate <=> acetate + butanoyl-CoA
   catalysed by: acetate CoA-transferase
2. ATP + acetate + coenzyme A => phosphate + ADP + acetyl-CoA
   catalysed by: acetate-CoA ligase (ADP-forming) (AcdB, AcdA)
3. glu + NAD+ + H2O <=> H+ + ammonium + NADH + 2-oxoglutarate
   catalysed by: GdhA; glutamate dehydrogenase (NAD-dependent); GdhA (needs or is activated by phe, leu, ile, tyr, ser, cys, asp, ala, asn, val, gly, lys, trp, arg, his, thr, gln, met) (inhibited by fumarate, glutarate, NADH, adipate, NADP+, hydroxylamine, 2-oxoglutarate, succinate, glu, (S)-malate, oxaloacetate); YDL215C; glutamate dehydrogenase
4. NADH + 2-oxoglutarate + H+ <=> NAD+ + (R)-2-hydroxyglutarate
   catalysed by: 2-oxoglutarate reductase; SerA (inhibited by 3-phosphooxypyruvate, 2-oxoglutarate, 3-phospho-D-glycerate, gly, 2-hydroxyglutarate, ser)
5. acetyl-CoA + (R)-2-hydroxyglutarate => (R)-2-hydroxyglutaryl-CoA + acetate
   catalysed by: glutaconate CoA-transferase (GctB, GctA)
6. (R)-2-hydroxyglutaryl-CoA => H2O + (E)-glutaconyl-CoA
   catalysed by: 2-hydroxyglutaryl-CoA dehydratase (HgdA, HgdB)
7. (E)-glutaconyl-CoA + H+ => CO2 + crotonyl-CoA
   catalysed by: GcdH; glutaconyl-CoA decarboxylase (GcdB, GcdD, GcdC, GcdA)
8. crotonyl-CoA + H2O <=> (S)-3-hydroxybutanoyl-CoA
   catalysed by: Crt (inhibited by crotonyl-CoA); crotonase; Ech; crotonyl-CoA hydratase/(S)-3-hydroxybutyryl-CoA dehydrogenase; enoyl-CoA hydratase
9. NAD+ + (S)-3-hydroxybutanoyl-CoA => NADH + H+ + acetoacetyl-CoA
   catalysed by: MdpX; Hbd; crotonyl-CoA hydratase/(S)-3-hydroxybutyryl-CoA dehydrogenase
10. coenzyme A + acetoacetyl-CoA <=> 2 acetyl-CoA
   catalysed by: acetyl-CoA acetyltransferase; Thl (inhibited by coenzyme A, ATP, iodoacetamide, butanoyl-CoA, 5,5'-dithio-bis-2-nitrobenzoate); acetoacetyl-CoA thiolase; acetyl-CoA C-acetyltransferase; cytosolic acetyl-CoA acetyltransferase; BktB; mitochondrial acetyl-CoA acetyltransferase (needs or is activated by Na+ [mitochondrial matrix], K+ [mitochondrial matrix]); Erg10; MvaE (inhibited by coenzyme A); AtoB (inhibited by acetoacetyl-CoA); PhaA; PhbA
11. a reduced electron-transfer flavoprotein + crotonyl-CoA <=> butanoyl-CoA + H+ + an oxidized electron-transfer flavoprotein
   catalysed by: Bcd; butyryl-CoA dehydrogenase; SCAD
